Reaction: L-asparagine + L-proline + L-methionine = Asparaginyl-Methionyl-Proline + 2 H2O
Mass and charge balanced.

The same reaction in each source database:
- BiGG: L-Asparagine + L-Methionine + L-Proline = 2 H2O H2O + Asparaginyl-Methionyl-Proline
- VMH: 2 Water + Asparaginyl-Methionyl-Proline => L-asparagine + L-methionine + L-proline

Names: Metabolism (Formation/Degradation) of AsnMetPro

Source identifiers: BiGG ASNMETPROr, VMH ASNMETPROr
MetaNetX MNXR154765
